myo-inositol degradation I

Organisms with evidence: Klebsiella aerogenes, Bacillus subtilis subsp. subtilis str. 168, Thermotoga maritima, Candida albicans SC5314
Source: MetaCyc

Steps:
1. myo-inositol + NAD+ <=> scyllo-inosose + NADH + H+ (EC 1.1.1.18; MYO-INOSITOL-2-DEHYDROGENASE-RXN)
   enzyme: myo-inositol 2-dehydrogenase [Enterobacter aerogenes], encoded by iolG (A0A0H3FQ94); inhibited by 1-keto-D-chiro-inositol
   enzyme: myo-inositol 2-dehydrogenase [Bacillus subtilis], encoded by iolG (BSU39700)
   enzyme: myo-inositol 2-dehydrogenase [Thermotoga maritima], encoded by iolG (TM_0414)
2. scyllo-inosose => H2O + 3D-(3,5/4)-trihydroxycyclohexane-1,2-dione (EC 4.2.1.44; MYO-INOSOSE-2-DEHYDRATASE-RXN)
   enzyme: myo-inosose-2 dehydratase [Enterobacter aerogenes], encoded by iolE (A0A0H3FN91); activated by Co2+, Mn2+
   enzyme: scyllo-inosose dehydratase [Bacillus subtilis], encoded by iolE (BSU39720); cofactors: Co2+; activated by glutathione
3. 3D-(3,5/4)-trihydroxycyclohexane-1,2-dione + H2O => 5-deoxy-D-glucuronate + H+ (EC 3.7.1.22; RXN-14149)
   enzyme: 3D-(3,5/4)-trihydroxycyclohexane-1,2-dione hydrolase [Bacillus subtilis], encoded by iolD (BSU39730)
4. 5-deoxy-D-glucuronate <=> 5-dehydro-2-deoxy-D-gluconate (EC 5.3.1.30; RXN-14150)
   enzyme: 5-deoxy-D-glucuronate isomerase [Bacillus subtilis], encoded by iolB (BSU39750)
5. 5-dehydro-2-deoxy-D-gluconate + ATP => H+ + 5-dehydro-2-deoxy-D-gluconate 6-phosphate + ADP (EC 2.7.1.92; 5-DEHYDRO-2-DEOXYGLUCONOKINASE-RXN)
   enzyme: 5-dehydro-2-deoxygluconokinase, gene not recorded
   enzyme: 5-dehydro-2-deoxy-D-gluconate kinase [Bacillus subtilis], encoded by iolC (BSU39740)
6. 5-dehydro-2-deoxy-D-gluconate 6-phosphate => 3-oxopropanoate + glycerone phosphate (EC 4.1.2.29; 4.1.2.29-RXN)
   enzyme: 5-dehydro-2-deoxyphosphogluconate aldolase, gene not recorded
   enzyme: 2-deoxy-5-keto-D-gluconate 6-phosphate aldolase [Bacillus subtilis], encoded by iolJ (BSU39670)
7. 3-oxopropanoate + coenzyme A + NAD+ => acetyl-CoA + CO2 + NADH (EC 1.2.1.18; RXN-2902)
   enzyme: malonate semialdehyde dehydrogenase [Candida albicans SC5314], encoded by ALD6 (A0A1D8PM94)
   enzyme: malonate semialdehyde dehydrogenase, gene not recorded (protein malonate-semialdehyde dehydrogenase); inhibited by NADH (competitive)
   enzyme: malonate-semialdehyde dehydrogenase, gene not recorded
   enzyme: malonate-semialdehyde dehydrogenase [Bacillus subtilis], encoded by mmsA (BSU39760)
   enzyme: malonate semialdehyde dehydrogenase, gene not recorded; cofactors: NADP+, NAD+

Genes (8): iolG, iolE, iolD, iolB, iolC, iolJ, ALD6, mmsA

Identifier: P562-PWY
Pathway class: Alditol Degradation
Part of: myo-, chiro- and scyllo-inositol degradation
Expected taxonomic range: Fungi; Bacteria
Key reactions: myo-inositol 2-dehydrogenase
